Possible Homo sapiens genes, matched automatically to the figure's text: STX18, VAMP3, EEA1, CALR, TLR2, CD14, TLR4, TLR6, MARCO, CD6, RILP, TUBB, MPO, M6PR

Caption: Genes and processes involved in the 04145.Phagosome pathway. The colour scale corresponds to log(FC) value, where FC stands for gene expression fold change when comparing samples from preterm to term neonates.
Paper: Comparative Analysis of Global Gene Expression and Complement Components Levels in Umbilical Cord Blood from Preterm and Term Neonates: Implications for Significant Downregulation of Immune Response Pathways related to Prematurity. Dorota Gródecka-Szwajkiewicz, et al. Int J Med Sci. 2020;17(12):1840-1853. PMC7378668, F5
Pathway figure: Genes and processes involved in the 04145.Phagosome pathway
